D-sorbitol(in) = D-sorbitol(out)
Rhea reaction RHEA:81359

Left side:
- D-sorbitol [D-glucitol] (inside): CHEBI:17924; formula C6H14O6, charge 0; SMILES OC[C@@H](O)[C@@H](O)[C@H](O)[C@@H](O)CO
Right side:
- D-sorbitol [D-glucitol] (outside): CHEBI:17924; formula C6H14O6, charge 0; SMILES OC[C@@H](O)[C@@H](O)[C@H](O)[C@@H](O)CO
Reaction SMILES (left to right): OC[C@@H](O)[C@@H](O)[C@H](O)[C@@H](O)CO>>OC[C@@H](O)[C@@H](O)[C@H](O)[C@@H](O)CO
Status: approved, transport across a membrane, chemically balanced.

Enzymes curated in Swiss-Prot (3 proteins, 3 organisms):
- Homo sapiens (Human): AQP9, Aquaporin-9 (O43315; curator inference; PMID:10564231)
- Mus musculus (Mouse): Aqp9, Aquaporin-9 (Q9JJJ3; by similarity)
- Rattus norvegicus (Rat): Aqp9, Aquaporin-9 (P56627; curator inference; PMID:9733774)

Literature: PMID:9733774, PMID:10564231
